EC 2.4.1.180: lipopolysaccharide N-acetylmannosaminouronosyltransferase

Class: Transferases (EC 2.-.-.-) > Glycosyltransferases (EC 2.4.-.-) > Hexosyltransferases (EC 2.4.1.-)
Reaction catalysed:
- UDP-N-acetyl-alpha-D-mannosaminouronate + N-acetyl-alpha-D-glucosaminyl-di-trans,octa-cis-undecaprenyl diphosphate = beta-D-ManNAcA-(1->4)-alpha-D-GlcNAc-di-trans,octa-cis-undecaprenyl diphosphate + UDP + H(+)
Rhea reactions: UDP-N-acetyl-alpha-D-mannosaminouronate + N-acetyl-alpha-D-glucosaminyl-di-trans,octa-cis-undecaprenyl diphosphate = beta-D-ManNAcA-(1->4)-alpha-D-GlcNAc-di-trans,octa-cis-undecaprenyl diphosphate + UDP + H(+) (RHEA:28366)
Comments:
- Involved in the biosynthesis of common antigen in Enterobacteriaceae.
Pathways recorded on its proteins:
- Bacterial outer membrane biogenesis; enterobacterial common antigen biosynthesis (62)

Swiss-Prot proteins (62 in 62 organisms):
- Citrobacter koseri (strain ATCC BAA-895 / CDC 4225-83 / SGSC4696): wecG (A8ACU7)
- Cronobacter sakazakii (strain ATCC BAA-894) (Enterobacter sakazakii): wecG (A7MQI6)
- Enterobacter sp. (strain 638): wecG (A4WG18)
- Escherichia coli (strain 55989 / EAEC): wecG (B7L953)
- Escherichia coli (strain ATCC 8739 / DSM 1576 / NBRC 3972 / NCIMB 8545 / WDCM 00012 / Crooks): wecG (B1IWA5)
- Escherichia coli (strain K12 / DH10B): wecG (B1XAG6)
- Escherichia coli (strain K12 / MC4100 / BW2952): wecG (C4ZZ62)
- Escherichia coli (strain K12): wecG (P27836)
- Escherichia coli (strain SE11): wecG (B6I4D2)
- Escherichia coli (strain SMS-3-5 / SECEC): wecG (B1LLW8)
- Escherichia coli (strain UTI89 / UPEC): wecG (Q1R4E1)
- Escherichia coli O127:H6 (strain E2348/69 / EPEC): wecG (B7UNB3)
- Escherichia coli O139:H28 (strain E24377A / ETEC): wecG (A7ZTZ8)
- Escherichia coli O157:H7: wecG (Q8XAQ3)
- Escherichia coli O157:H7 (strain EC4115 / EHEC): wecG (B5YY43)
- Escherichia coli O17:K52:H18 (strain UMN026 / ExPEC): wecG (B7NFA0)
- Escherichia coli O1:K1 / APEC: wecG (A1AHW4)
- Escherichia coli O45:K1 (strain S88 / ExPEC): wecG (B7MH59)
- Escherichia coli O6:H1 (strain CFT073 / ATCC 700928 / UPEC): wecG (Q8FBP7)
- Escherichia coli O6:K15:H31 (strain 536 / UPEC): wecG (Q0TAS9)
- Escherichia coli O7:K1 (strain IAI39 / ExPEC): wecG (B7NTE7)
- Escherichia coli O8 (strain IAI1): wecG (B7M5E2)
- Escherichia coli O81 (strain ED1a): wecG (B7N288)
- Escherichia coli O9:H4 (strain HS): wecG (A8A6Q0)
- Escherichia fergusonii (strain ATCC 35469 / DSM 13698 / CCUG 18766 / IAM 14443 / JCM 21226 / LMG 7866 / NBRC 102419 / NCTC 12128 / CDC 0568-73): wecG (B7LU61)
- Klebsiella pneumoniae subsp. pneumoniae (strain ATCC 700721 / MGH 78578): wecG (A6TGI3)
- Klebsiella variicola (strain 342) (Klebsiella pneumoniae): wecG (B5XYX5)
- Pectobacterium atrosepticum (strain SCRI 1043 / ATCC BAA-672) (Erwinia carotovora subsp. atroseptica): wecG (Q6CZF2)
- Pectobacterium carotovorum subsp. carotovorum (strain PC1): wecG (C6DHE2)
- Photorhabdus laumondii subsp. laumondii (strain DSM 15139 / CIP 105565 / TT01) (Photorhabdus luminescens subsp. laumondii): wecG (Q7MYM6)
- Proteus mirabilis (strain HI4320): wecG (B4F1W8)
- Salmonella agona (strain SL483): wecG (B5EZ54)
- Salmonella arizonae (strain ATCC BAA-731 / CDC346-86 / RSK2980): wecG (A9MJ15)
- Salmonella choleraesuis (strain SC-B67): wecG (Q57HS2)
- Salmonella dublin (strain CT_02021853): wecG (B5FN88)
- Salmonella enteritidis PT4 (strain P125109): wecG (B5QVI6)
- Salmonella gallinarum (strain 287/91 / NCTC 13346): wecG (B5RFQ9)
- Salmonella heidelberg (strain SL476): wecG (B4TB27)
- Salmonella newport (strain SL254): wecG (B4SZ40)
- Salmonella paratyphi A (strain AKU_12601): wecG (B5BIU3)
- Salmonella paratyphi A (strain ATCC 9150 / SARB42): wecG (Q5PKK7)
- Salmonella paratyphi B (strain ATCC BAA-1250 / SPB7): wecG (A9MXG7)
- Salmonella paratyphi C (strain RKS4594): wecG (C0Q3A8)
- Salmonella schwarzengrund (strain CVM19633): wecG (B4TNU7)
- Salmonella typhi: wecG (Q8Z397)
- Salmonella typhimurium (strain LT2 / SGSC1412 / ATCC 700720): wecG (P37457)
- Serratia proteamaculans (strain 568): wecG (A8G842)
- Shigella boydii serotype 18 (strain CDC 3083-94 / BS512): wecG (B2TTZ8)
- Shigella boydii serotype 4 (strain Sb227): wecG (Q31UI9)
- Shigella dysenteriae serotype 1 (strain Sd197): wecG (Q329X3)
- Shigella flexneri: wecG (Q83IX5)
- Shigella flexneri serotype 5b (strain 8401): wecG (Q0SYY5)
- Shigella sonnei (strain Ss046): wecG (Q3YVG8)
- Yersinia pestis: wecG (Q8ZAF2)
- Yersinia pestis (strain Pestoides F): wecG (A4TRB4)
- Yersinia pestis bv. Antiqua (strain Angola): wecG (A9R8J1)
- Yersinia pestis bv. Antiqua (strain Antiqua): wecG (Q1CBP0)
- Yersinia pestis bv. Antiqua (strain Nepal516): wecG (Q1CNI9)
- Yersinia pseudotuberculosis serotype I (strain IP32953): wecG (Q66G05)
- Yersinia pseudotuberculosis serotype IB (strain PB1/+): wecG (B2K060)
- Yersinia pseudotuberculosis serotype O:1b (strain IP 31758): wecG (A7FD62)
- Yersinia pseudotuberculosis serotype O:3 (strain YPIII): wecG (B1JPF1)
